CPD-8572 (cpd25347) in ModelSEED biochemistry

formula C9H17N2O6R3, charge 2; SMILES *[NH2+][C@H](C(*)=O)C(*)O[C@H]1O[C@H](CO)[C@H](O)[C@H](O)[C@H]1[NH3+]

Synonyms: D-galactosaminoglycan; a [protein] alpha-D-galactosamine; alpha-D-galactosamine-[protein]

MetaCyc CPD-8572

Formed in:
- H2O + CPD-8573 <=> Acetate + H+ + CPD-8572 (rxn17776, EC 3.1.1.58)
- H2O + D-Gal-NAc--Glycoproteins <=> Acetate + CPD-8572 (rxn43582, EC 3.1.1.58)